UMP biosynthesis via de novo pathway in Salmonella dublin (strain CT_02021853)

Class: Pyrimidine metabolism

Sub-pathway: (S)-dihydroorotate from bicarbonate
Step 2 of 3: Aspartate carbamoyltransferase catalytic subunit, gene pyrB (SeD_A4842), UniProt B5FSF3, EC 2.1.3.2
  carbamoyl phosphate + L-aspartate = N-carbamoyl-L-aspartate + phosphate + H(+) [RHEA:20013]
  Function: Catalyzes the condensation of carbamoyl phosphate and aspartate to form carbamoyl aspartate and inorganic phosphate, the committed step in the de novo pyrimidine nucleotide biosynthesis pathway.
  Evidence for the pathway: by sequence model
Step 3 of 3: Dihydroorotase, gene pyrC (SeD_A2209), UniProt B5FL01, EC 3.5.2.3
  (S)-dihydroorotate + H2O = N-carbamoyl-L-aspartate + H(+) [RHEA:24296]
  Cofactors: Zn(2+)
  Function: Catalyzes the reversible cyclization of carbamoyl aspartate to dihydroorotate.
  Evidence for the pathway: by sequence model

Sub-pathway: orotate from (S)-dihydroorotate (quinone route)
Step 1 of 1: Dihydroorotate dehydrogenase (quinone), gene pyrD (SeD_A1133), UniProt B5FQY8, EC 1.3.5.2
  (S)-dihydroorotate + a quinone = orotate + a quinol [RHEA:30187]
  Cofactors: FMN
  Location: Cell membrane; Peripheral membrane protein
  Function: Catalyzes the conversion of dihydroorotate to orotate with quinone as electron acceptor.
  Evidence for the pathway: by sequence model

Sub-pathway: UMP from orotate
Step 1 of 2: Orotate phosphoribosyltransferase, gene pyrE (SeD_A4120), UniProt B5FM65, EC 2.4.2.10
  orotidine 5'-phosphate + diphosphate = orotate + 5-phospho-alpha-D-ribose 1-diphosphate [RHEA:10380]
  Cofactors: Mg(2+)
  Evidence for the pathway: by sequence model
